A KEGG ortholog group

Diseases:
- Asthma (H00079)
- Schizophrenia (H01649)

Functional classification:
- KEGG Orthology (KO) > Brite Hierarchies > Protein families: signaling and cellular processes > Lectins
- Lectins > Chitinase-like lectins

Name of this ortholog: chitinase-3-like protein 1/2
KEGG ortholog K17523
Symbol: CHI3L1_2

Genes in model organisms:
- Homo sapiens (human): CHI3L1, CHI3L2
- Mus musculus (house mouse): Chi3l1
- Rattus norvegicus (rat): Chi3l1

Cross-references:
- CAZy: GH18

References:
- Fusetti F et al. Crystal structure and carbohydrate-binding properties of the human cartilage glycoprotein-39. J Biol Chem 278:37753-60 (2003) doi:10.1074/jbc.M303137200
- Hu B et al. Isolation and sequence of a novel human chondrocyte protein related to mammalian members of the chitinase protein family. J Biol Chem 271:19415-20 (1996) PMID:8702629
